Relations of Homo sapiens CTRB1 in Comparative Toxicogenomics Database, through Pathway Commons

CTRB1 is affected by Aflatoxin B2 alpha [PMID 30157460]; Resveratrol [PMID 23557933]; aristolochic acid A [PMID 33212167]; benzo[a]pyrene [PMID 22316170, 27901495, 30157460]; benzo[e]pyrene [PMID 30157460]; bis(2-ethylhexyl) phthalate [PMID 28412506]; bisphenol A [PMID 23019147]; methapyrilene [PMID 30157460]; valproic acid [PMID 29154799].